Relations of Homo sapiens PIGT in Recon X, through Pathway Commons
Pathway Commons derived these pairs by rule from the database's reactions. Any PMIDs belong to those reactions, and may not test the pair.

PIGT catalyses a step that follows the step catalysed by PIGF [PMID 8463218, 9356492, 9468317, 10727241, 10781593, 11483512 and 3 more]; PIGG [PMID 9356492, 9468317, 10727241, 11483512, 12802054, 15632136]; PIGO [PMID 8463218, 9356492, 9468317, 10727241, 10781593, 11483512 and 3 more]; PIGZ [PMID 9356492, 9468317, 10727241, 11483512, 12802054, 15208306].
PIGT catalyses a step that precedes the step catalysed by PGAP1 [PMID 9356492, 9468317, 10727241, 11483512, 12802054, 14734546 and 1 more].
PIGT is in a complex with GPAA1 [PMID 12802054, 14660601, 14681455, 32156170]; PIGK [PMID 12802054, 14660601, 14681455, 32156170]; PIGS [PMID 12802054, 14660601, 14681455, 32156170]; PIGU [PMID 12802054, 14660601, 14681455, 32156170].